Organism: Escherichia coli K-12 MG1655
Source: RegulonDB 14.5
Location: 1417838-1418229, reverse strand
Promoter sequences: the transcription start is the capital letter

Genes in order:
1. kilR (b1352): Rac prophage; inhibitor of FtsZ
2. ydaE (b4526): Rac prophage; zinc-binding protein

Transcription units:
- kilR, ydaE. Weak evidence.

Operon: kilR-ydaE
